Organism: Homo sapiens

Regulation collected from pathway and interaction resources:
1. RELA (Transcription factor p65) activates [this gene product] [HINT, Wang; PMID 12820969, 16931600, 22030901]
2. PF4 (Platelet factor 4) activates [this gene product] [HINT, HPRD, Wang; PMID 15459010, 28381538]
3. IRF3 (Interferon regulatory factor 3) activates [this gene product] [SPIKE; PMID 11991981]
4. SP1 (Transcription factor Sp1) activates [this gene product] [SPIKE; PMID 19124744]
5. Signalling regulators without a cited paper, each inhibits [this gene product]: CCL2, GTPBP1, MAX, MYC, ZBTB17 [Wang]
6. Signalling regulators without a cited paper, each activates [this gene product]: CD81, CRP, FOS, HGF, IFNG, IRF5, PHGDH, TNF, TNFSF12 [Wang]; JUN, NFKB1 [KEGG, Wang]
7. NFKB1 complex induces transcription of [this gene product] [CytReg, ExTRI, TFactS, TRRUST; PMID 10075858, 10435109, 10799898, 10926836, 11223159, 11259372, 11295116, 11389171, 11413310, 11478739, 11700023, 11860704, 12050170, 12122011, 12165487, 12243350, 12388374, 12820969, 15144466, 15609310, 15972972, 16159934, 16564576, 16707500, 17065335, 17207890, 17510282, 18367595, 18502824, 18525004, 19786024, 19828633, 20663893, 21138578, 21189258, 22030901, 22388040, 22624040, 24383830, 25523420, 26096887, 9120310, 9725261]
8. NFKB1+NFKB2 complex induces transcription of [this gene product] [CytReg, ExTRI, TFactS, TRRUST; PMID 10075858, 10435109, 10799898, 10926836, 11223159, 11259372, 11295116, 11389171, 11413310, 11478739, 11700023, 11860704, 12050170, 12122011, 12165487, 12243350, 12388374, 12820969, 15144466, 15609310, 15972972, 16159934, 16564576, 16707500, 17065335, 17207890, 17510282, 18367595, 18502824, 18525004, 19786024, 19828633, 20663893, 21138578, 21189258, 22030901, 22388040, 22624040, 24383830, 25523420, 26096887, 9120310, 9725261]
9. NFKB1+REL complex induces transcription of [this gene product] [CytReg, ExTRI, TFactS, TRRUST; PMID 10075858, 10435109, 10799898, 10926836, 11223159, 11259372, 11295116, 11389171, 11413310, 11478739, 11700023, 11860704, 12050170, 12122011, 12165487, 12243350, 12388374, 12820969, 15144466, 15609310, 15972972, 16159934, 16564576, 16707500, 17065335, 17207890, 17510282, 18367595, 18502824, 18525004, 19786024, 19828633, 20663893, 21138578, 21189258, 22030901, 22388040, 22624040, 24383830, 25523420, 26096887, 9120310, 9725261]
10. NFKB1+RELA complex induces transcription of [this gene product] [CytReg, ExTRI, TFactS, TRRUST; PMID 10075858, 10435109, 10799898, 10926836, 11223159, 11259372, 11295116, 11389171, 11413310, 11478739, 11700023, 11860704, 12050170, 12122011, 12165487, 12243350, 12388374, 12820969, 15144466, 15609310, 15972972, 16159934, 16564576, 16707500, 17065335, 17207890, 17510282, 18367595, 18502824, 18525004, 19786024, 19828633, 20663893, 21138578, 21189258, 22030901, 22388040, 22624040, 24383830, 25523420, 26096887, 9120310, 9725261]
11. NFKB1+RELB complex induces transcription of [this gene product] [CytReg, ExTRI, TFactS, TRRUST; PMID 10075858, 10435109, 10799898, 10926836, 11223159, 11259372, 11295116, 11389171, 11413310, 11478739, 11700023, 11860704, 12050170, 12122011, 12165487, 12243350, 12388374, 12820969, 15144466, 15609310, 15972972, 16159934, 16564576, 16707500, 17065335, 17207890, 17510282, 18367595, 18502824, 18525004, 19786024, 19828633, 20663893, 21138578, 21189258, 22030901, 22388040, 22624040, 24383830, 25523420, 26096887, 9120310, 9725261]
12. NFKB2 complex induces transcription of [this gene product] [CytReg, ExTRI, TFactS, TRRUST; PMID 10075858, 10435109, 10799898, 10926836, 11223159, 11259372, 11295116, 11389171, 11413310, 11478739, 11700023, 11860704, 12050170, 12122011, 12165487, 12243350, 12388374, 12820969, 15144466, 15609310, 15972972, 16159934, 16564576, 16707500, 17065335, 17207890, 17510282, 18367595, 18502824, 18525004, 19786024, 19828633, 20663893, 21138578, 21189258, 22030901, 22388040, 22624040, 24383830, 25523420, 26096887, 9120310, 9725261]
13. NFKB2+REL complex induces transcription of [this gene product] [CytReg, ExTRI, TFactS, TRRUST; PMID 10075858, 10435109, 10799898, 10926836, 11223159, 11259372, 11295116, 11389171, 11413310, 11478739, 11700023, 11860704, 12050170, 12122011, 12165487, 12243350, 12388374, 12820969, 15144466, 15609310, 15972972, 16159934, 16564576, 16707500, 17065335, 17207890, 17510282, 18367595, 18502824, 18525004, 19786024, 19828633, 20663893, 21138578, 21189258, 22030901, 22388040, 22624040, 24383830, 25523420, 26096887, 9120310, 9725261]
14. NFKB2+RELA complex induces transcription of [this gene product] [CytReg, ExTRI, TFactS, TRRUST; PMID 10075858, 10435109, 10799898, 10926836, 11223159, 11259372, 11295116, 11389171, 11413310, 11478739, 11700023, 11860704, 12050170, 12122011, 12165487, 12243350, 12388374, 12820969, 15144466, 15609310, 15972972, 16159934, 16564576, 16707500, 17065335, 17207890, 17510282, 18367595, 18502824, 18525004, 19786024, 19828633, 20663893, 21138578, 21189258, 22030901, 22388040, 22624040, 24383830, 25523420, 26096887, 9120310, 9725261]
15. NFKB2+RELB complex induces transcription of [this gene product] [CytReg, ExTRI, TFactS, TRRUST; PMID 10075858, 10435109, 10799898, 10926836, 11223159, 11259372, 11295116, 11389171, 11413310, 11478739, 11700023, 11860704, 12050170, 12122011, 12165487, 12243350, 12388374, 12820969, 15144466, 15609310, 15972972, 16159934, 16564576, 16707500, 17065335, 17207890, 17510282, 18367595, 18502824, 18525004, 19786024, 19828633, 20663893, 21138578, 21189258, 22030901, 22388040, 22624040, 24383830, 25523420, 26096887, 9120310, 9725261]
16. REL complex induces transcription of [this gene product] [CytReg, ExTRI, TFactS, TRRUST; PMID 10075858, 10435109, 10799898, 10926836, 11223159, 11259372, 11295116, 11389171, 11413310, 11478739, 11700023, 11860704, 12050170, 12122011, 12165487, 12243350, 12388374, 12820969, 15144466, 15609310, 15972972, 16159934, 16564576, 16707500, 17065335, 17207890, 17510282, 18367595, 18502824, 18525004, 19786024, 19828633, 20663893, 21138578, 21189258, 22030901, 22388040, 22624040, 24383830, 25523420, 26096887, 9120310, 9725261]
17. RELA complex induces transcription of [this gene product] [CytReg, ExTRI, TFactS, TRRUST; PMID 10075858, 10435109, 10799898, 10926836, 11223159, 11259372, 11295116, 11389171, 11413310, 11478739, 11700023, 11860704, 12050170, 12122011, 12165487, 12243350, 12388374, 12820969, 15144466, 15609310, 15972972, 16159934, 16564576, 16707500, 17065335, 17207890, 17510282, 18367595, 18502824, 18525004, 19786024, 19828633, 20663893, 21138578, 21189258, 22030901, 22388040, 22624040, 24383830, 25523420, 26096887, 9120310, 9725261]
18. RELA+RELB complex induces transcription of [this gene product] [CytReg, ExTRI, TFactS, TRRUST; PMID 10075858, 10435109, 10799898, 10926836, 11223159, 11259372, 11295116, 11389171, 11413310, 11478739, 11700023, 11860704, 12050170, 12122011, 12165487, 12243350, 12388374, 12820969, 15144466, 15609310, 15972972, 16159934, 16564576, 16707500, 17065335, 17207890, 17510282, 18367595, 18502824, 18525004, 19786024, 19828633, 20663893, 21138578, 21189258, 22030901, 22388040, 22624040, 24383830, 25523420, 26096887, 9120310, 9725261]
19. RELB complex induces transcription of [this gene product] [CytReg, ExTRI, TFactS, TRRUST; PMID 10075858, 10435109, 10799898, 10926836, 11223159, 11259372, 11295116, 11389171, 11413310, 11478739, 11700023, 11860704, 12050170, 12122011, 12165487, 12243350, 12388374, 12820969, 15144466, 15609310, 15972972, 16159934, 16564576, 16707500, 17065335, 17207890, 17510282, 18367595, 18502824, 18525004, 19786024, 19828633, 20663893, 21138578, 21189258, 22030901, 22388040, 22624040, 24383830, 25523420, 26096887, 9120310, 9725261]
20. REL+RELA complex induces transcription of [this gene product] [CytReg, ExTRI, TFactS, TRRUST; PMID 10075858, 10435109, 10799898, 10926836, 11223159, 11259372, 11295116, 11389171, 11413310, 11478739, 11700023, 11860704, 12050170, 12122011, 12165487, 12243350, 12388374, 12820969, 15144466, 15609310, 15972972, 16159934, 16564576, 16707500, 17065335, 17207890, 17510282, 18367595, 18502824, 18525004, 19786024, 19828633, 20663893, 21138578, 21189258, 22030901, 22388040, 22624040, 24383830, 25523420, 26096887, 9120310, 9725261]
21. REL+RELB complex induces transcription of [this gene product] [CytReg, ExTRI, TFactS, TRRUST; PMID 10075858, 10435109, 10799898, 10926836, 11223159, 11259372, 11295116, 11389171, 11413310, 11478739, 11700023, 11860704, 12050170, 12122011, 12165487, 12243350, 12388374, 12820969, 15144466, 15609310, 15972972, 16159934, 16564576, 16707500, 17065335, 17207890, 17510282, 18367595, 18502824, 18525004, 19786024, 19828633, 20663893, 21138578, 21189258, 22030901, 22388040, 22624040, 24383830, 25523420, 26096887, 9120310, 9725261]
22. RELA (Transcription factor p65) induces transcription of [this gene product] [CytReg, ExTRI, JASPAR, KEGG, RegNetwork, TRED, TRRUST, DoRothEA confidence A; PMID 10926836, 11259372, 11389171, 11413310, 11478739, 12050170, 12122011, 12388374, 12603855, 12820969, 15144466, 15972972, 16707500, 17510282, 18367595, 18502824, 18525004, 19786024, 19828633, 20663893, 21138578, 21189258, 22030901, 22388040, 25523420, 26096887, 9120310]
23. NFKB1 (Nuclear factor NF-kappa-B p105 subunit) induces transcription of [this gene product] [CytReg, JASPAR, KEGG, RegNetwork, TFactS, TRED, TRRUST, DoRothEA confidence A; PMID 11259372, 11389171, 11413310, 11478739, 11700023, 12050170, 12122011, 12388374, 12820969, 15144466, 15972972, 16707500, 17065335, 17510282, 19786024, 21189258, 9120310]
24. IRF3 (Interferon regulatory factor 3) induces transcription of [this gene product] [CytReg, ExTRI, JASPAR, TRRUST, DoRothEA confidence C; PMID 10385645, 10799898, 10938111, 11413310, 11991981, 12388374, 12917470, 17652396, 18851954, 20483755, 23711858, 9891032]
25. IRF1 (Interferon regulatory factor 1) induces transcription of [this gene product] [CytReg, ExTRI, TFe, TRRUST, DoRothEA confidence A; PMID 10385645, 10713367, 10926836, 11413310, 12165487, 12388374, 15860458, 16707500, 17565659, 20861350, 22292067]
26. FOSB+JUN complex induces transcription of [this gene product] [CytReg, DoRothEA-A, ExTRI, GEREDB, HTRI, NTNU.Curated, TFactS, TRRUST; PMID 10075858, 10080530, 10435109, 10760799, 11413310, 12794161, 19828633, 26096887, 7513046]
27. FOSB+JUNB complex induces transcription of [this gene product] [CytReg, DoRothEA-A, ExTRI, GEREDB, HTRI, NTNU.Curated, TFactS, TRRUST; PMID 10075858, 10080530, 10435109, 10760799, 11413310, 12794161, 19828633, 26096887, 7513046]
28. FOSB+JUND complex induces transcription of [this gene product] [CytReg, DoRothEA-A, ExTRI, GEREDB, HTRI, NTNU.Curated, TFactS, TRRUST; PMID 10075858, 10080530, 10435109, 10760799, 11413310, 12794161, 19828633, 26096887, 7513046]
29. FOSL1+JUN complex induces transcription of [this gene product] [CytReg, DoRothEA-A, ExTRI, GEREDB, HTRI, NTNU.Curated, TFactS, TRRUST; PMID 10075858, 10080530, 10435109, 10760799, 11413310, 12794161, 19828633, 26096887, 7513046]
30. FOSL1+JUNB complex induces transcription of [this gene product] [CytReg, DoRothEA-A, ExTRI, GEREDB, HTRI, NTNU.Curated, TFactS, TRRUST; PMID 10075858, 10080530, 10435109, 10760799, 11413310, 12794161, 19828633, 26096887, 7513046]
31. FOSL1+JUND complex induces transcription of [this gene product] [CytReg, DoRothEA-A, ExTRI, GEREDB, HTRI, NTNU.Curated, TFactS, TRRUST; PMID 10075858, 10080530, 10435109, 10760799, 11413310, 12794161, 19828633, 26096887, 7513046]
32. FOSL2+JUN complex induces transcription of [this gene product] [CytReg, DoRothEA-A, ExTRI, GEREDB, HTRI, NTNU.Curated, TFactS, TRRUST; PMID 10075858, 10080530, 10435109, 10760799, 11413310, 12794161, 19828633, 26096887, 7513046]
33. FOSL2+JUNB complex induces transcription of [this gene product] [CytReg, DoRothEA-A, ExTRI, GEREDB, HTRI, NTNU.Curated, TFactS, TRRUST; PMID 10075858, 10080530, 10435109, 10760799, 11413310, 12794161, 19828633, 26096887, 7513046]
34. FOSL2+JUND complex induces transcription of [this gene product] [CytReg, DoRothEA-A, ExTRI, GEREDB, HTRI, NTNU.Curated, TFactS, TRRUST; PMID 10075858, 10080530, 10435109, 10760799, 11413310, 12794161, 19828633, 26096887, 7513046]
35. FOS+JUN complex induces transcription of [this gene product] [CytReg, DoRothEA-A, ExTRI, GEREDB, HTRI, NTNU.Curated, TFactS, TRRUST; PMID 10075858, 10080530, 10435109, 10760799, 11413310, 12794161, 19828633, 26096887, 7513046]
36. FOS+JUNB complex induces transcription of [this gene product] [CytReg, DoRothEA-A, ExTRI, GEREDB, HTRI, NTNU.Curated, TFactS, TRRUST; PMID 10075858, 10080530, 10435109, 10760799, 11413310, 12794161, 19828633, 26096887, 7513046]
37. FOS+JUND complex induces transcription of [this gene product] [CytReg, DoRothEA-A, ExTRI, GEREDB, HTRI, NTNU.Curated, TFactS, TRRUST; PMID 10075858, 10080530, 10435109, 10760799, 11413310, 12794161, 19828633, 26096887, 7513046]
38. JUN complex induces transcription of [this gene product] [CytReg, DoRothEA-A, ExTRI, GEREDB, HTRI, NTNU.Curated, TFactS, TRRUST; PMID 10075858, 10080530, 10435109, 10760799, 11413310, 12794161, 19828633, 26096887, 7513046]
39. JUNB complex induces transcription of [this gene product] [CytReg, DoRothEA-A, ExTRI, GEREDB, HTRI, NTNU.Curated, TFactS, TRRUST; PMID 10075858, 10080530, 10435109, 10760799, 11413310, 12794161, 19828633, 26096887, 7513046]
40. JUNB+JUND complex induces transcription of [this gene product] [CytReg, DoRothEA-A, ExTRI, GEREDB, HTRI, NTNU.Curated, TFactS, TRRUST; PMID 10075858, 10080530, 10435109, 10760799, 11413310, 12794161, 19828633, 26096887, 7513046]
41. JUND complex induces transcription of [this gene product] [CytReg, DoRothEA-A, ExTRI, GEREDB, HTRI, NTNU.Curated, TFactS, TRRUST; PMID 10075858, 10080530, 10435109, 10760799, 11413310, 12794161, 19828633, 26096887, 7513046]
42. JUN+JUNB complex induces transcription of [this gene product] [CytReg, DoRothEA-A, ExTRI, GEREDB, HTRI, NTNU.Curated, TFactS, TRRUST; PMID 10075858, 10080530, 10435109, 10760799, 11413310, 12794161, 19828633, 26096887, 7513046]
43. JUN+JUND complex induces transcription of [this gene product] [CytReg, DoRothEA-A, ExTRI, GEREDB, HTRI, NTNU.Curated, TFactS, TRRUST; PMID 10075858, 10080530, 10435109, 10760799, 11413310, 12794161, 19828633, 26096887, 7513046]
44. JUN (Transcription factor Jun) induces transcription of [this gene product] [CytReg, ExTRI, GEREDB, KEGG, RegNetwork, TFactS, TRED, TRRD, TRRUST, DoRothEA confidence A; PMID 10075858, 10760799, 11413310, 19828633, 20862675, 26096887, 7513046]
45. KLF13 (Krueppel-like factor 13) induces transcription of [this gene product] [CytReg, ExTRI, TRRUST, DoRothEA confidence D; PMID 12050170, 12093895, 17074812, 17513757, 20589685, 22797700]
46. REL (Proto-oncogene c-Rel) induces transcription of [this gene product] [CytReg, ExTRI, RegNetwork, TRED, TRRUST, DoRothEA confidence A; PMID 11259372, 12820969, 16707500, 17705131, 20058312, 9120310]
47. CEBPB (CCAAT/enhancer-binding protein beta) induces transcription of [this gene product] [CytReg, ENCODE-distal, GEREDB, RegNetwork, TRED, DoRothEA confidence D; PMID 11413310, 11937564, 12388374, 16239564]
48. IRF7 (Interferon regulatory factor 7) induces transcription of [this gene product] [CytReg, GEREDB, TRRUST, DoRothEA confidence D; PMID 10385645, 10938111, 11413310, 17565659]
49. CREB1 (Cyclic AMP-responsive element-binding protein 1) induces transcription of [this gene product] [CytReg, RegNetwork, TRED, TRRUST, DoRothEA confidence A; PMID 11413310, 12388374, 7513046]
50. IRF5 (Interferon regulatory factor 5) induces transcription of [this gene product] [CytReg, ExTRI, GEREDB, KEGG; PMID 12138184, 18332133, 20483755]
51. NFKB2 (Nuclear factor NF-kappa-B p100 subunit) induces transcription of [this gene product] [CytReg; PMID 11259372, 12388374, 12820969]
52. PPARG (Peroxisome proliferator-activated receptor gamma) represses transcription of [this gene product] [ExTRI, GEREDB, NTNU.Curated; PMID 11932328, 12909507, 20663893]
53. SP1 (Transcription factor Sp1) induces transcription of [this gene product] [CytReg, TRRUST, DoRothEA confidence D; PMID 11259372, 18367595, 19124744]
54. STAT1 (Signal transducer and activator of transcription 1-alpha/beta) induces transcription of [this gene product] [CytReg, TFactS, DoRothEA confidence D; PMID 11821046, 20523058, 27109100]
55. ATF2 (Cyclic AMP-dependent transcription factor ATF-2) induces transcription of [this gene product] [CytReg; PMID 11413310, 12388374]
56. ESR1 (Estrogen receptor) induces transcription of [this gene product] [CytReg, ExTRI; PMID 12603855, 26790618]
57. IRF2 (Interferon regulatory factor 2) induces transcription of [this gene product] [CytReg; PMID 11413310, 15860458]
58. JUND (Transcription factor JunD) induces transcription of [this gene product] [CytReg, DoRothEA-A, ENCODE-distal, ExTRI, HTRI, HTRIdb, TRRUST, DoRothEA confidence A; PMID 10760799, 19828633]
59. SPI1 (Transcription factor PU.1) induces transcription of [this gene product] [CytReg, ExTRI, RegNetwork, TRED, TRRUST, DoRothEA confidence A; PMID 10760799, 16707500]
60. STAT3 (Signal transducer and activator of transcription 3) induces transcription of [this gene product] [CytReg, GEREDB; PMID 17510282, 20038813]
61. YBX1 (Y-box-binding protein 1) induces transcription of [this gene product] [ExTRI, NTNU.Curated; PMID 17893273, 18800033]
62. AR (Androgen receptor) represses transcription of [this gene product] [ExTRI, NTNU.Curated; PMID 21920200]
63. ATF3 (Cyclic AMP-dependent transcription factor ATF-3) induces transcription of [this gene product] [CytReg, DoRothEA-A, HTRI, HTRIdb, TRRUST, DoRothEA confidence A; PMID 10760799]
64. CEBPA (CCAAT/enhancer-binding protein alpha) induces transcription of [this gene product] [CytReg, RegNetwork, TRED, DoRothEA confidence D; PMID 11259372]
65. CEBPD (CCAAT/enhancer-binding protein delta) induces transcription of [this gene product] [CytReg, RegNetwork, TRED, DoRothEA confidence D; PMID 11413310]
66. DDIT3 (DNA damage-inducible transcript 3 protein) represses transcription of [this gene product] [ExTRI, NTNU.Curated; PMID 22653339]
67. DDIT3 (DDIT3 upstream open reading frame protein) represses transcription of [this gene product] [ExTRI, NTNU.Curated; PMID 22653339]
68. FOS (Protein c-Fos) induces transcription of [this gene product] [CytReg, ExTRI, KEGG, PAZAR, RegNetwork, TRED, DoRothEA confidence A; PMID 19828633]
69. FOXP3 (Forkhead box protein P3) induces transcription of [this gene product] [SIGNOR; PMID 38339310]
70. HIF1A (Hypoxia-inducible factor 1-alpha) induces transcription of [this gene product] [CytReg, ExTRI, PAZAR, DoRothEA confidence D; PMID 19828633]
71. IRF6 (Interferon regulatory factor 6) induces transcription of [this gene product] [ExTRI, NTNU.Curated; PMID 24872416]
72. IRF8 (Interferon regulatory factor 8) induces transcription of [this gene product] [CytReg, ExTRI, GEREDB; PMID 16707500]
73. IRX2 (Iroquois-class homeodomain protein IRX-2) represses transcription of [this gene product] [GOA, SIGNOR; PMID 26560478]
74. JUNB (Transcription factor JunB) induces transcription of [this gene product] [ExTRI, NTNU.Curated; PMID 19828633]
75. NFATC2 (Nuclear factor of activated T-cells, cytoplasmic 2) induces transcription of [this gene product] [CytReg; PMID 9120310]
76. NFKBIA (NF-kappa-B inhibitor alpha) represses transcription of [this gene product] [TRRUST; PMID 15228586]
77. RELB (Transcription factor RelB) induces transcription of [this gene product] [CytReg; PMID 12820969]
78. hsa-miR-146;hsa-miR-146a targets the mRNA of [this gene product] [miRTarBase; PMID 24996260]
79. hsa-miR-147a targets the mRNA of [this gene product] [miRTarBase; PMID 31884861]
80. hsa-miR-214 targets the mRNA of [this gene product] [miRTarBase; PMID 23171795]
81. hsa-miR-6499-3p targets the mRNA of [this gene product] [miRTarBase; PMID 34697152]
82. hsa-miR-98 targets the mRNA of [this gene product] [miRTarBase; PMID 26126865]
83. Binding partners, no direction known: [this gene product] [DIP, HINT, HPRD, IntAct, Lit-BM-17; PMID 15530372, 21827949, 19722264, 23480650, 27091995, 28381538, 31931012, 32817341, 7537088, 7542919, 8576227, 9889151]; EGR1 [KEGG]; GRB2 [HPRD, SPIKE; PMID 9009162, 16189514]; PIGR [HPRD, InnateDB; PMID 11509627]; VCAN [HPRD, InnateDB; PMID 11083865]; ZNF225 [KEGG]

Intercellular roles and location: extracellular, intracellular, ligand, secreted
SIGNOR pathways: Chemokines PDAC

Target: CCL5
Identifier: P13501
Protein name: C-C motif chemokine 5